# E3 ubiquitin-protein ligase RNF133
KEGG ortholog K15702
Symbol: RNF133
EC: 2.3.2.27

## Functional classification
  KEGG Orthology (KO) > Brite Hierarchies > Protein families: genetic information processing > Ubiquitin system
  Enzymes > 2. Transferases > 2.3  Acyltransferases > 2.3.2  Aminoacyltransferases > 2.3.2.27  RING-type E3 ubiquitin transferase
  Ubiquitin system > Ubiquitin ligases (E3) > Single Ring-finger type E3 > Other single Ring-finger type E3

## Genes in model organisms
  Homo sapiens (human): RNF133
  Mus musculus (house mouse): Rnf133
  Rattus norvegicus (rat): Rnf133

## References
  Nian H et al. Mouse RING finger protein Rnf133 is a testis-specific endoplasmic reticulum-associated E3 ubiquitin ligase. Cell Res 18:800-2 (2008) PMID:18574499
